Reaction: alpha-D-glucose + keto-D-fructose = turanose + H2O
Mass and charge balanced.

The same reaction in each source database:
- SABIO-RK: H2O + Turanose = alpha-D-Glucose + D-Fructose

Names: alpha-glucosidase
EC numbers: 3.2.1.20 (alpha-glucosidase)
Source identifiers: SABIO-RK 11699
MetaNetX MNXR130716
